Type: peptide

Targets:
GAL1 receptor [Galr1] (agonist; pKi 6.0; rat; PMID 8750821)
GAL2 receptor [GALR2] (agonist; pEC50 6.0; human; PMID 9685625)
GAL2 receptor [Galr2] (agonist; pIC50 6.0; rat; PMID 9427506)
GAL3 receptor [Galr3] (agonist; pKi 6.0; rat; PMID 9405385)

Ligand: galanin(10-29) (pig)